A drug

[Properties]
Formula: C29H29F3N2O2
Exact mass: 494.2181
Mol weight: 494.55

[Efficacy]
Anti-inflammatory, Antirheumatic, Glucocorticoid receptor modulator

[Targets]
NR3C1 (GR)

[Pathways of the targets]
Neuroactive ligand-receptor interaction (hsa04080)

Name of this drug: Dagrocorat (USAN/INN)
KEGG drug D10617

[Classification]
Target-based classification of drugs > Nuclear receptors > Estrogen like receptors > 3-Ketosteroid receptor > NR3C1 (GR)

[Comment]
Treatment of rheumatoid arthritis, inflammatory diseases

[Cross-references]
CAS: 1044535-52-5
PubChem: 254741578
